Possible role of long non-coding RNAs in recurrent miscarriage
The possible role of long non-coding RNAs in recurrent miscarriage. Yanan Zhang, et al. Mol Biol Rep. 2022;49(10):9687-9697. PMC9515028, F2

Underlying mechanisms of some lncRNAs in recurrent miscarriage (RM). Some lncRNAs play crucial roles in RM by sponging miRNAs or interacting with other proteins. a H19 interacts with miRNAs of Let-7 to regulate the transcription and translation of integrin β3. b lnc-49a can positively regulate CD49a expression. c lnc-SLC4A1-1 recruit NF-κB and bind to the CXCL8 promoter, which leads to upregulation of CXCL8. d lncRNA SNHG7 interacts with miR-34a to regulate the progression of RM through the Wnt/β-catenin signaling pathway. e lncRNA HOTAIR activates the PI3K-AKT signaling pathway to promote MMP-2 expression. f overexpression lnc-HZ08 suppressed the PI3K and AKT protein levels, and the downstream proteins CDK2 and p-P21. g lnc-HZ01 promotes the transcription of MXD1 mRNA, which promotes the transcription of METTL14 mRNA. h H19 interacts with miR675 to regulate the progression of RM.

Automatic matches of the figure's words to Homo sapiens gene names (unchecked): H19, MXD1, MIR675, ITGB3, EIF4E, CDK2, CXCL8, CTNNB1, HOTAIR, SLC4A11, IL18
